CHRNA3:CHRNB4 nAChR activity in synaptic transmission involved in micturition. (Rat)
GO-CAM causal activity model. Organism: Rattus norvegicus.
Gene products: Chrna3, Chrnb4

Activities:
1. acetylcholine-gated monoatomic cation-selective channel activity, enabled by acetylcholine-gated channel complex (made of Chrna3, Chrnb4) [direct assay: PMID 22250215]
   occurs in: plasma membrane (part of urothelial cell) [PMID 22250215]
   output: calcium(2+) (located in cytoplasm) [PMID 22250215]
   part of: acetylcholine receptor signaling pathway (part of synaptic transmission involved in micturition) [PMID 22250215]
   small-molecule activator (+): acetylcholine
2. calcium(2+)
   input: acetylcholine-gated monoatomic cation-selective channel activity
   located in: extracellular region